Sh2d1b (SH2 domain containing 1B1)
Mus musculus, PhosphoSitePlus regulatory sites

Protein type: Adaptor/scaffold
UniProt: O35324

Modified sites with a known effect (1):
- Y127 phosphorylation: YENTDEEyVDVLP__ | function: molecular association, regulation | process: exocytosis, induced; cytoskeletal reorganization | protein binding: PLCG1 (induced) | note: activating function of CD244 required the C-terminal tyrosine Y127, SH2D18 promoted MTOC and granule polarization and exocytosis | PMID 24687958
